A drug group

## Class
Anti-inflammatory

This drug group is Corticosteroid.
KEGG drug group DG01955

## Members
Glucocorticoid
DG00410  Methylprednisolone
D00407  Methylprednisolone (JP18/USP/INN)  <JP/US>
D00751  Methylprednisolone sodium succinate (JAN/USP)  <JP/US>
D00979  Methylprednisolone acetate (JAN/USP)  <JP/US>
D05000  Methylprednisolone hemisuccinate (USP); Methylprednisolone succinate (JP18)
D05001  Methylprednisolone sodium phosphate (USAN)
D05002  Methylprednisolone suleptanate (USAN/INN)
D07203  Methylprednisolone aceponate (INN)
DG00012  Hydrocortisone
D00088  Hydrocortisone (JP18/USP/INN)  <JP/US>
D00165  Hydrocortisone acetate (JP18/USP)  <US>
D00976  Hydrocortisone cypionate
D00977  Hydrocortisone sodium phosphate (JP18/USP)  <JP>
D00978  Hydrocortisone sodium succinate (JP18/USP)  <JP/US>
D01442  Hydrocortisone succinate (JP18)
D01619  Hydrocortisone butyrate (JP18/USP)  <JP/US>
D01886  Hydrocortisone probutate (USAN); Hydrocortisone butyrate propionate (JAN)  <JP>
D02288  Hydrocortisone valerate (USP)  <US>
D04467  Hydrocortisone hemisuccinate (USP)
D06876  Hydrocortisone aceponate (INN)
D09796  Hydrocortisone caproate (JAN)
DG00093  Prednisolone
D00472  Prednisolone (JP18/USP/INN)  <JP/US>
D00980  Prednisolone acetate (JP18/USP/INN)  <JP/US>
D00981  Prednisolone sodium phosphate (JP18/USP)  <JP/US>
D00982  Prednisolone tebutate (JAN/USP)
D01239  Prednisolone sodium succinate (JP18/USP)  <JP>
D01998  Prednisolone farnesylate (JAN)
D02156  Prednisolone hemisuccinate (USP); Prednisolone succinate (JP18)
D03301  Prednisolone valerate acetate (JAN)  <JP>
D08412  Prednisolone pivalate
D08413  Prednisolone sodium metazoate (USAN)
D08414  Prednisolone 21-(sodium tetrahydrophthalate)
D08415  Prednisolone steaglate (BAN)
DG00411  Clobetasone
D07717  Clobetasone (INN)
D01273  Clobetasone butyrate (JAN/USAN)  <JP>
DG00412  Flumetasone
D04208  Flumethasone (USAN); Flumetasone (INN)
D01464  Flumethasone pivalate (USP); Flumetasone pivalate (JAN/BAN)
DG00413  Fluocortin
D07972  Fluocortin (INN)
D04217  Fluocortin butyl (USAN)
D04225  Fluperolone acetate (USAN)
DG00294  Fluorometholone
D01367  Fluorometholone (JP18/USP/INN)  <JP/US>
D04221  Fluorometholone acetate (USP)  <US>
DG00414  Fluprednidene
D07201  Fluprednidene (INN)
D07980  Fluprednidene acetate
D03696  Desonide (USP/INN)  <US>
DG00010  Triamcinolone
D00385  Triamcinolone (JP18/USP/INN)  <JP>
D00983  Triamcinolone acetonide (JP18/USP)  <JP/US>
D00984  Triamcinolone diacetate (JAN/USP)
D00985  Triamcinolone hexacetonide (USP/INN)
D06216  Triamcinolone acetonide sodium phosphate (USAN)
DG00415  Alclometasone
D07116  Alclometasone (INN)
D01820  Alclometasone dipropionate (JAN/USP)  <JP/US>
DG00011  Dexamethasone
D00292  Dexamethasone (JP18/USP/INN)  <JP/US>
D00975  Dexamethasone sodium phosphate (JAN/USP)  <JP/US>
D01510  Dexamethasone metasulfobenzoate sodium (JAN)  <JP>
D01615  Dexamethasone palmitate (JAN)  <JP>
D01632  Dexamethasone dipropionate (USAN); Dexamethasone propionate (JAN)  <JP>
D01948  Dexamethasone valerate (JAN)  <JP>
D02174  Dexamethasone acetate (JAN/USP)
D02591  Dexamethasone acefurate (USAN/INN)
D02592  Dexamethasone beloxil (USAN)
D07073  Dexamethasone cipecilate (JAN/INN)  <JP>
D07796  Dexamethasone 21-acetate
D07797  Dexamethasone isonicotinate
D07798  Dexamethasone sodium hemisulfate
D07799  Dexamethasone 21-tebutate
D07800  Dexamethasone 21-valerate
D07801  Dexamethasone phenylpropionate
D07802  Dexamethasone phosphate
DG00416  Clocortolone
D07719  Clocortolone (INN)
D02287  Clocortolone pivalate (USP)  <US>
D03541  Clocortolone acetate (USAN)
DG00095  Betamethasone
D00244  Betamethasone (JP18/USP/INN)  <JP>
D00972  Betamethasone sodium phosphate (JP18/USP)  <JP>
D01357  Betamethasone valerate (JP18/USP)  <JP/US>
D01402  Betamethasone acetate (JAN/USP)
D01637  Betamethasone dipropionate (JP18/USP)  <JP/US>
D02032  Betamethasone butyrate propionate (JAN)  <JP>
D02286  Betamethasone benzoate (USP)
D04201  Flucloronide (USAN); Fluclorolone acetonide (INN)
D03697  Desoximetasone (USP/INN)  <US>
D01825  Fluocinolone acetonide (JP18/USP/INN)  <JP/US>
DG00295  Fluocortolone
D04218  Fluocortolone (USAN/INN)
D04219  Fluocortolone caproate (USAN)
D07973  Fluocortolone 21-pivalate
DG00417  Diflucortolone
D03812  Diflucortolone (USAN)
D01764  Diflucortolone valerate (JP18)  <JP>
D03813  Diflucortolone pivalate (USAN)
D00328  Flurandrenolide (USP); Fludroxycortide (JAN/INN)  <US>
D00325  Fluocinonide (JP18/USP/INN)  <JP/US>
D00246  Budesonide (JP18/USP/INN)  <JP/US>
DG00418  Diflorasone
D07827  Diflorasone (INN)
D01327  Diflorasone diacetate (JP18/USP)  <JP/US>
D01387  Amcinonide (JAN/USP/INN)  <JP/US>
D07202  Halometasone (INN)
DG00419  Mometasone
D08227  Mometasone (INN)
D00690  Mometasone furoate (JAN/USP)  <JP/US>
D03325  Mometasone furoate hydrate (JAN)  <JP/US>
DG00097  Beclometasone
D07495  Beclometasone (INN)
D00689  Beclomethasone dipropionate (USP); Beclometasone dipropionate (JP18)  <JP/US>
D11572  Beclomethasone dipropionate monohydrate
DG00420  Fluticasone
D07981  Fluticasone (INN)
D01708  Fluticasone propionate (JAN/USP)  <JP/US>
D06315  Fluticasone furoate (JAN/USAN/INN)  <JP/US>
D05601  Prednicarbate (USP/INN)
D01266  Difluprednate (JAN/USAN/INN)  <JP/US>
DG00421  Halobetasol
D08660  Ulobetasol (INN)
D04409  Halobetasol propionate (USP)  <US>
DG00422  Clobetasol
D07715  Clobetasol (INN)
D01272  Clobetasol propionate (JP18/USP)  <JP/US>
D01308  Halcinonide (JAN/USP/INN)  <US>
DG00508  Paramethasone
D07464  Paramethasone (INN)
D01229  Paramethasone acetate (JAN/USAN)
DG00094  Prednisone
C07370  Prednisone
D00473  Prednisone (USP)  <US>
D08416  Prednisone acetate
DG00509  Cortisone
D07749  Cortisone (INN)
D00973  Cortisone acetate (JP18/USP)  <JP/US>
D07230  Prednylidene (INN)
D05729  Rimexolone (USP/INN)
D03671  Deflazacort (USAN/INN)  <US>
D03561  Cloprednol (USAN/INN)
D06673  Meprednisone (USP/INN)
D03594  Cortivazol (USAN)
D11000  Vamorolone (USAN/INN)  <US>
DG00096  Tixocortol
D08610  Tixocortol (INN)
D06171  Tixocortol pivalate (USAN)
DG01040  Flunisolide
C07005  Flunisolide
D00324  Flunisolide (JAN/USP)  <US>
D04214  Flunisolide acetate (USAN)
D01703  Ciclesonide (JAN/USAN/INN)  <JP/US>
D02289  Medrysone (USAN)
D04244  Formocortal (USAN/INN)
DG01127  Loteprednol
D08147  Loteprednol (INN)
D01689  Loteprednol etabonate (JAN/USAN)  <US>
D01434  Deprodone propionate (JAN)  <JP>
DG01545  Resocortol
D08476  Resocortol (INN)
D05719  Resocortol butyrate (USAN)
D10528  Aldosterone (INN)
Fludrocortisone
D07967  Fludrocortisone (INN)
D00986  Fludrocortisone acetate (JP18/USP)  <JP/US>
